L-valine biosynthesis in Shewanella woodyi (strain ATCC 51908 / MS32)

Class: Amino-acid biosynthesis

Sub-pathway: L-valine from pyruvate
Step 3 of 4: Dihydroxy-acid dehydratase, gene ilvD (Swoo_0445), UniProt B1KQ88, EC 4.2.1.9
  (2R)-2,3-dihydroxy-3-methylbutanoate => 3-methyl-2-oxobutanoate + H2O [RHEA:24809]
  (2R,3R)-2,3-dihydroxy-3-methylpentanoate => (S)-3-methyl-2-oxopentanoate + H2O [RHEA:27694]
  Cofactors: [2Fe-2S] cluster, Mg(2+)
  Function: Functions in the biosynthesis of branched-chain amino acids. Catalyzes the dehydration of (2R,3R)-2,3-dihydroxy-3-methylpentanoate (2,3-dihydroxy-3-methylvalerate) into 2-oxo-3-methylpentanoate (2-oxo-3-methylvalerate) and of (2R)-2,3-dihydroxy-3-methylbutanoate (2,3-dihydroxyisovalerate) into 2-oxo-3-methylbutanoate (2-oxoisovalerate), the penultimate precursor to L-isoleucine and L-valine, respectively.
  Evidence for the pathway: by sequence model
